# C3a-C3b:*-C1d:N3a-N3a
KEGG reaction class RC02852 (atom-type changes at the reaction centre, the different atoms and the matched atoms)

Substrate-product pairs
- Cyanide ion / Cyanohydrin
- Cyanide ion / (S)-Hydroxynitrile
- Hydrogen cyanide / Acetone cyanohydrin
- Hydrogen cyanide / (2R)-2-Hydroxy-2-methylbutanenitrile

Reactions
- Acetone cyanohydrin <=> Hydrogen cyanide + Acetone (R01553)
- Cyanohydrin <=> Ketone + Cyanide ion (R02811)
- (2R)-2-Hydroxy-2-methylbutanenitrile <=> Methyl ethyl ketone + Hydrogen cyanide (R09358)
- (S)-Hydroxynitrile <=> Cyanide ion + Aldehyde (R09359)

Pathways
- Cyanoamino acid metabolism (rn00460)
- Metabolic pathways (rn01100)
- Biosynthesis of secondary metabolites (rn01110)

Orthologs
- (R)-mandelonitrile lyase [EC:4.1.2.10] (K08248)
- hydroxymandelonitrile lyase [EC:4.1.2.11] (K08249)
- (S)-hydroxynitrile lyase [EC:4.1.2.47] (K13033)
- aliphatic (R)-hydroxynitrile lyase [EC:4.1.2.46] (K14577)
